Reaction: H2O + Luteolin 4-O-beta-D-glucoside <-> beta-D-Glucose + Luteolin (SABIO-RK)

Homo sapiens: beta-glucosidase (EC 3.2.1.21), GBA3 (Q9H227). Source: Functional expression of human liver cytosolic b-glucosidase in Pichia pastoris (PMID 11784319).
  - Luteolin 4-O-beta-D-glucoside + H2O => beta-D-Glucose + Luteolin; tissue liver; rate law Michaelis-Menten; recombinant; pH 6.5, 37 °C; kcat/Km(Luteolin 4-O-beta-D-glucoside) 1.17e+05 M^-1 s^-1, specific enz. activity 2.167e-05 mol s^-1 g^-1, kcat 1.17 ± 0.01 s^-1, Km(Luteolin 4-O-beta-D-glucoside) 0.01 ± 6e-05 M, concentration(Luteolin 4-O-beta-D-glucoside) 0.002 to 0.05 M
Homo sapiens: beta-glucosidase (EC 3.2.1.21), GBA3 (Q9H227). Source: Substrate (aglycone) specificity of human cytosolic beta-glucosidase (PMID 12667141).
  - H2O + Luteolin 4-O-beta-D-glucoside => Luteolin + beta-D-Glucose
  - H2O + Luteolin 4-O-beta-D-glucoside => beta-D-Glucose + Luteolin
  - Luteolin 4-O-beta-D-glucoside + H2O => Luteolin + beta-D-Glucose
  - Luteolin 4-O-beta-D-glucoside + H2O => beta-D-Glucose + Luteolin
  values for mutant V168Y, pH 6.5, 37.0 °C: Km(Luteolin 4-O-beta-D-glucoside) 6.8e-05 M, kcat(Luteolin 4-O-beta-D-glucoside) 0.61 s^-1, kcat/Km(Luteolin 4-O-beta-D-glucoside) 8900 M^-1 s^-1
  values for mutant Y308F, pH 6.5, 37.0 °C: Km(Luteolin 4-O-beta-D-glucoside) 2.96e-05 M, kcat(Luteolin 4-O-beta-D-glucoside) 0.72 s^-1, kcat/Km(Luteolin 4-O-beta-D-glucoside) 2.4e+04 M^-1 s^-1